EC 2.7.1.169: pantoate kinase (BRENDA)
Reaction: ATP + (R)-pantoate = ADP + (R)-4-phosphopantoate
Class: Transferases > Transferring phosphorus-containing groups > Phosphotransferases with an alcohol group as acceptor
Synonyms: COG1829, Mhun_0831, PoK, TK2141, TK2141 protein, TkPoK
BRENDA pathways: coenzyme A metabolism; pantothenate biosynthesis
KEGG pathways: Pantothenate and CoA biosynthesis
MetaCyc pathways: phosphopantothenate biosynthesis I; phosphopantothenate biosynthesis II; phosphopantothenate biosynthesis III (archaea); superpathway of coenzyme A biosynthesis III (mammals)

Protein in Thermococcus kodakarensis: TK2141 (Q5JHF1) [Yokooji 2009, Tomita 2012]; TK2141 (Q5JHF1) (Pyrococcus kodakaraensis strain KOD1) [Kita 2020]
Natural substrates and products in Thermococcus kodakarensis: ATP + pantoate -> ADP + 4-phosphopantoate [Yokooji 2009]; ATP + (R)-pantoate -> ADP + (R)-4-phosphopantoate [Kita 2020]
Substrates and products in Thermococcus kodakarensis: ATP + pantoate -> ADP + 4-phosphopantoate (kcat/Km value with pantoate as a substrate is over 7fold higher than that observed with pantothenate) [Yokooji 2009]; ATP + pantothenate -> ADP + 4'-phosphopantothenate (kcat/Km value with pantoate as a substrate is over 7fold higher than that observed with pantothenate) [Yokooji 2009]; ATP + pantoate -> ADP + 4-phosphopantoate (reaction displays Michaelis-Menten kinetics toward ATP, whereas substrate inhibition is observed with pantoate) [Tomita 2012]; CTP + pantoate -> CDP + 4-phosphopantoate [Tomita 2012]; GTP + pantoate -> GDP + 4-phosphopantoate [Tomita 2012]; enzyme displays broad nucleotide specificity and utilizes ATP, GTP, UTP, and CTP with comparable kcat/Km values [Tomita 2012]; UTP + pantoate -> UDP + 4-phosphopantoate [Tomita 2012]; the enzyme shows broad nucleotide specificity [Kita 2020]
Cofactors in Thermococcus kodakarensis: ATP (the electron density for the adenosine moiety of ATP is very weak, which most likely relates to its broad nucleotide specificity. The triphosphate moiety of ATP is surrounded by the lycine-rich loop of motif II (P96NGYGFGNSAG106). The magnesium ion can interact with oxygen atoms of beta- and gamma-phosphates, and with the O5' atom of ATP which bridges the adenosine and the triphosphate groups) [Kita 2020]
Metals and ions in Thermococcus kodakarensis: K+ (moderate stimulation, optimum at 10 mM) [Tomita 2012]; Mg2+ (required) [Tomita 2012, Kita 2020]
Inhibitors (-) in Thermococcus kodakarensis: CoA (no inhibition in presence of 0.1 mM CoA, activity decrases by 20% in presence of 1 mM CoA) [Yokooji 2009]; no detectable decrase in activity at 0.1 mM: acetyl-CoA, dephospho-CoA, or 4'-phosphopantothenate [Yokooji 2009]; not inhibitory: CoA, acetyl-CoA [Tomita 2012]; Pantoate (substrate inhibition) [Tomita 2012]
Ki in Thermococcus kodakarensis: 9.75 mM for Pantoate (pH 7.5, 42°C) [Tomita 2012]
KM in Thermococcus kodakarensis: 0.47 mM for ATP (42°C) [Yokooji 2009]; 1.2 mM for Pantoate (42°C) [Yokooji 2009]; 1.3 mM for pantothenate (42°C) [Yokooji 2009]; 0.17 mM for UTP (pH 7.5, 42°C) [Tomita 2012]; 0.32 mM for ATP (pH 7.5, 42°C) [Tomita 2012]; 0.34 mM for CTP (pH 7.5, 42°C) [Tomita 2012]; 0.43 mM for GTP (pH 7.5, 42°C) [Tomita 2012]; 2.92 mM for Pantoate (pH 7.5, 42°C) [Tomita 2012]
kcat in Thermococcus kodakarensis: 0.21 s-1 for pantothenate (42°C) [Yokooji 2009]; 1.48 s-1 for ATP (42°C) [Yokooji 2009]; 1.56 s-1 for Pantoate (42°C) [Yokooji 2009]; 0.32 s-1 for GTP (pH 7.5, 42°C) [Tomita 2012]; 0.47 s-1 for CTP (pH 7.5, 42°C) [Tomita 2012]; 1.11 s-1 for UTP (pH 7.5, 42°C) [Tomita 2012]; 1.48 s-1 for ATP (pH 7.5, 42°C) [Tomita 2012]; 2.82 s-1 for Pantoate (pH 7.5, 42°C) [Tomita 2012]
kcat/KM in Thermococcus kodakarensis: 0.17 mM-1 s-1 for pantothenate (42°C) [Yokooji 2009]; 1.3 mM-1 s-1 for Pantoate (42°C) [Yokooji 2009]; 3.1 mM-1 s-1 for ATP (42°C) [Yokooji 2009]; 0.74 mM-1 s-1 for GTP (pH 7.5, 42°C) [Tomita 2012]; 1.4 mM-1 s-1 for CTP (pH 7.5, 42°C) [Tomita 2012]; 2.2 mM-1 s-1 for ATP (pH 7.5, 42°C) [Tomita 2012]; 6.5 mM-1 s-1 for UTP (pH 7.5, 42°C) [Tomita 2012]
Function in Thermococcus kodakarensis: malfunction (the deletion mutant strain grows well in media supplemented with 1 mM CoA. The deletion mutant strain could not grow at all in the absence of CoA) [Yokooji 2009]; metabolism (the CoA biosynthesis pathway involves reactions that convert pantoate to 4'-phosphopantothenate. For this conversion, bacteria/eukaryotes commonly use two enzymes, pantothenate synthetase (PS) and pantothenate kinase (PanK). In the PS/PanK pathway, pantoate and beta-alanine are first condensed to form pantothenate by the reaction of PS, and then pantothenate is phosphorylated to generate 40-phosphopantothenate by the reaction of PanK) [Kita 2020]
Variants in Thermococcus kodakarensis: D143 (residue is the base responsible for proton abstraction from the pantoate hydroxy group) [Tomita 2012]; E134A (residue is involved in binding with Mg2+) [Tomita 2012]; H131A (residue is involved in pantoate recognition. 77% of wild-type activity in presence of 6 mM pantoate and 4 mM ATP) [Tomita 2012]; R155A (residue is involved in pantoate recognition and plays an important role in catalysis) [Tomita 2012]; S104A (residue is involved in binding with phosphate) [Tomita 2012]; S28A (residue is involved in pantoate recognition. 3.7% of wild-type activity in presence of 6 mM pantoate and 4 mM ATP) [Tomita 2012]; T186A (residue is involved in pantoate recognition and plays an important role in catalysis. Thr186 is involved in dimer assambly) [Tomita 2012]
Subunits in Thermococcus kodakarensis: dimer (2 * 34000, SDS-PAGE) [Yokooji 2009]; dimer (2 * 32748, calculated from sequence) [Yokooji 2009]; dimer (2 * 33000, about, sequence calculation and crystal structure analysis) [Kita 2020]
Molecular weight in Thermococcus kodakarensis: 32748 Da (2 * 32748, calculated from sequence) [Yokooji 2009]; 34000 Da (2 * 34000, SDS-PAGE) [Yokooji 2009]
pH optimum in Thermococcus kodakarensis: 7.5 [Tomita 2012]
Temperature optimum in Thermococcus kodakarensis: 42 °C (assay) [Yokooji 2009]; 80 °C [Tomita 2012]
Crystal structure in Thermococcus kodakarensis: purified recombinant enzyme in apoform or in complex with ATP and a magnesium ion, mixing of 5-10 mg/ml protein in 50 mM Tris-HCl, pH 7.5, with 18%-20% PEG 8000 solutions containing 200 mM calcium acetate and 100 mM MES, pH 6.0, as a precipitant, 1-2 weeks, 20°C, X-ray diffraction structure determination and analysis at 2.5-2.7 A resolution, single isomorphous replacement (SIR) method using derivative data of K2Pt (NO2)4 collected at 3.0 A resolution, modeling. In TkPoK/ATP, the adenine ring of the ATP is not included in the crystal structure, because its electron density is very poor [Kita 2020]
Cloning in Thermococcus kodakarensis: expression in Thermococcus kodakarensis [Tomita 2012]
Names used in Thermococcus kodakarensis: PoK [Yokooji 2009, Tomita 2012, Kita 2020]; TK2141 protein [Yokooji 2009]; TK2141 [Tomita 2012, Kita 2020]; TkPoK [Kita 2020]

Protein in Methanospirillum hungatei: Mhun_0831 (Q2FUB2) [Katoh 2013]
Substrates and products in Methanospirillum hungatei: ATP + (R)-pantoate -> ADP + (R)-phosphopantoate [Katoh 2013]; UTP + (R)-pantoate -> UDP + (R)-phosphopantoate (52.7% of the activity with ATP) [Katoh 2013]
Metals and ions in Methanospirillum hungatei: Ca2+ (broadly accepts Ca2+, Fe2+, Co2+, Mn2+, Zn2+, or Ni2+ in place of Mg2+) [Katoh 2013]; Co2+ (broadly accepts Ca2+, Fe2+, Co2+, Mn2+, Zn2+, or Ni2+ in place of Mg2+) [Katoh 2013]; Fe2+ (broadly accepts Ca2+, Fe2+, Co2+, Mn2+, Zn2+, or Ni2+ in place of Mg2+) [Katoh 2013]; Mg2+ (maximum activity in presence of Mg2+) [Katoh 2013]; Mn2+ (broadly accepts Ca2+, Fe2+, Co2+, Mn2+, Zn2+, or Ni2+ in place of Mg2+) [Katoh 2013]; not accepted: Cu2+ [Katoh 2013]; Ni2+ (broadly accepts Ca2+, Fe2+, Co2+, Mn2+, Zn2+, or Ni2+ in place of Mg2+) [Katoh 2013]; Zn2+ (broadly accepts Ca2+, Fe2+, Co2+, Mn2+, Zn2+, or Ni2+ in place of Mg2+) [Katoh 2013]
Inhibitors (-) in Methanospirillum hungatei: malonyl-CoA (0.2 mM, 83% residual activity) [Katoh 2013]
Function in Methanospirillum hungatei: physiological function (coexpression of genes Mhun_0831 and Mhun_0832 complements the poor growth of the temperature-sensitive Escherichia coli pantothenate kinase mutant ts9. The recombinant Mhun_0831 and Mhun_0832 genes expressed in Escherichia coli cells exhibit pantoate kinase and phosphopantothenate synthetase activities, respectively) [Katoh 2013]
pH optimum in Methanospirillum hungatei: 8.5 [Katoh 2013]
pH range in Methanospirillum hungatei: 8-9.5 (more than 80% of maximum activity) [Katoh 2013]
Temperature optimum in Methanospirillum hungatei: 40 °C [Katoh 2013]
Temperature range in Methanospirillum hungatei: 60 °C (no residual activity) [Katoh 2013]
Cloning in Methanospirillum hungatei: expression in Escherichia coli [Katoh 2013]
Names used in Methanospirillum hungatei: COG1829 [Katoh 2013]; Mhun_0831 [Katoh 2013]

Protein in Thermococcus kodakarensis ATCC BAA-918 / Thermococcus kodakarensis JCM 12380: TK2141 (Q5JHF1) (Pyrococcus kodakaraensis strain KOD1) [Kita 2020]
Natural substrates and products in Thermococcus kodakarensis ATCC BAA-918 / Thermococcus kodakarensis JCM 12380: ATP + (R)-pantoate -> ADP + (R)-4-phosphopantoate [Kita 2020]
Substrates and products in Thermococcus kodakarensis ATCC BAA-918 / Thermococcus kodakarensis JCM 12380: the enzyme shows broad nucleotide specificity [Kita 2020]

References:
[Yokooji 2009] Yokooji, Y.; Tomita, H.; Atomi, H.; Imanaka, T. Pantoate kinase and phosphopantothenate synthetase, two novel enzymes necessary for CoA biosynthesis in the archaea (2009), J. Biol. Chem., 284, 28137-28145.
[Tomita 2012] Tomita, H.; Yokooji, Y.; Ishibashi, T.; Imanaka, T.; Atomi, H. Biochemical characterization of pantoate kinase, a novel enzyme necessary for coenzyme A biosynthesis in the Archaea (2012), J. Bacteriol., 194, 5434-5443.
[Katoh 2013] Katoh, H.; Tamaki, H.; Tokutake, Y.; Hanada, S.; Chohnan, S. Identification of pantoate kinase and phosphopantothenate synthetase from Methanospirillum hungatei (2013), J. Biosci. Bioeng., 115, 372-376.
[Kita 2020] Kita, A.; Kishimoto, A.; Shimosaka, T.; Tomita, H.; Yokooji, Y.; Imanaka, T.; Atomi, H.; Miki, K. Crystal structure of pantoate kinase from Thermococcus kodakarensis (2020), Proteins, 88, 718-724 .